Organism: Mus musculus

Ligands in cell-cell communication lists:
- Ccl22 (C-C motif chemokine 22): listed by Cain 2020, Yuzwa 2016
- Ccl3 (C-C motif chemokine 3): listed by Cain 2020, Yuzwa 2016
- Ccl5 (C-C motif chemokine 5): listed by Cain 2020, Yuzwa 2016
- Cxcl12 (Stromal cell-derived factor 1): listed by Cain 2020, Yuzwa 2016
- Ccl17 (C-C motif chemokine 17): listed by Yuzwa 2016
- Ccl2 (C-C motif chemokine 2): listed by Cain 2020

Receptor: Cnot6
Protein name: CCR4-NOT transcription complex subunit 6